Possible Homo sapiens genes, matched automatically to the figure's text: CCND1, AXIN1, CDK6, CDK4, CTNNB1, GSK3B
Possible Mus musculus genes, matched automatically to the figure's text: Ccnd1, Axin1, Cdk6, Cdk4, Ctnnb1, Myc

Caption: Schematic illustration of possible mechanisms responsible for the effects of paeonol against human colorectal cancer HCT116 cells. Arrows represent promotion; red straight line represents inhibition; red dot line represents a decrease of inhibition. TCF/LEF, T cell-specific transcription factor/lymphoid-enhanced factor; GSK, glycogen synthase kinase; CDK, cyclin-dependent kinase; P, phosphate; AXIN1, axin 1.
Paper: Paeonol exerts anti-tumor activity against colorectal cancer cells by inducing G0/G1 phase arrest and cell apoptosis via inhibiting the Wnt/β-catenin signaling pathway. Li-Hua Liu, et al. Int J Mol Med. 2020 Aug;46(2):675-684. PMC7307818, F7
Pathway figure: Possible mechanisms responsible for the effects of paeonol against human colorectal cancer HCT116 cells
